Category: Cholestasis
Organism: Homo sapiens
Source: DisGeNet, disease

Members (149):
1. ABCB11, ABCB4, ABCC2, ABCC3, ABCG5, ABCG8, ADK, AGT, AKR1D1, ALDH1B1, ALDH8A1, ALDOB, AMACR, ARG1, ATP7B, ATP8B1, BAAT, BCAT1, BEX4, BLVRA, BTG3, CADPS2, CAT, CC2D2A, CCL7, CFHR5, CFTR, COG7, CXCL2, CXCL8, CYP1A2, CYP27A1, CYP7A1, CYP7B1, CYP8B1, DCDC2, DGAT2, DGUOK, DHCR7, DNAJB9, DNAJC12, EGR1, ERLEC1, F2RL3, FAH, FGA, GALT, GBA1, GBE1, GTPBP2
2. HACL1, HADHA, HAMP, HAO2, HFE, HJV, HNF1B, HOGA1, HSD3B7, IARS1, ICAM1, ID4, IGF1, IL6, INVS, JAG1, KANK1, LIPA, LY96, MAPK13, MAPK14, MBOAT1, MKS1, MPI, MPV17, MVK, NFE2L2, NFXL1, NIBAN1, NOS2, NOTCH2, NPC1, NPC2, NPHP1, NPHP3, NPHP4, NPL, NQO1, NR1H2, NR1H3, NR1H4, PAN2, PDYN, PEX1, PEX10, PEX11B, PEX12, PEX13, PEX14, PEX16
3. PEX19, PEX26, PEX3, PEX5, PEX6, PEX7, PGCKA1, PKHD1, POLG, POMC, PON1, RDX, REEP5, RELA, RFLNB, SERPINA1, SERPINA5, SERPINE1, SLC10A7, SLC16A2, SLC23A1, SLC23A2, SLC25A13, SLC27A5, SLC30A10, SLC40A1, SLC51A, SLC51B, SMPD1, SNAI1, SORL1, SRP72, SULT2B1, TALDO1, TFR2, TJP2, TLR2, TMED7, TMEM117, TMEM216, TNF, TRMU, UBA5, UGT1A1, VCAM1, VIL1, VIPAS39, VPS33B, WIPI1